Olfr1416 (MGI:MGI:3031250)
Organism: Mus musculus
Type: Gene Ontology causal activity model

Annotated activities:
- Or6b2 acts causally upstream of or within G protein-coupled receptor signaling pathway [sequence alignment: PMID 14611657]
- Or6b2 acts causally upstream of or within sensory perception of smell [sequence alignment: PMID 14611657]
- Or6b2 has olfactory receptor activity [sequence alignment: PMID 14611657]
Other statements:
- Or6b2 (located in membrane) [sequence alignment: PMID 14611657]